Organism: Homo sapiens
Source: CPAD, cancer

Members (6):
- ANGPTL3, BCL10, PSPN, REST, RRM2B, SNAI1

Category: Oral cancer